ACKR2: pathway-derived functional interactions
Reactome functional interaction network. Organism: Homo sapiens.

- ACKR2 is functionally linked, without direction, to [same complex, shared input] CCL11, CCL17, CCL2, CCL22, CCL3, CCL3L1, CCL4, CCL5, CCL7.